L-methionine biosynthesis via de novo pathway in Xenopus tropicalis (Western clawed frog) (Silurana tropicalis)

Class: Amino-acid biosynthesis

Sub-pathway: L-methionine from L-homocysteine (BhmT route)
Step 1 of 1: Betaine--homocysteine S-methyltransferase 1, gene bhmt, UniProt Q5M8Z0, EC 2.1.1.5
  L-homocysteine + glycine betaine = N,N-dimethylglycine + L-methionine [RHEA:22336]
  Cofactors: Zn(2+)
  Location: Cytoplasm
  Function: Involved in the regulation of homocysteine metabolism. Converts betaine and homocysteine to dimethylglycine and methionine, respectively. This reaction is also required for the irreversible oxidation of choline (By similarity).
